Compound: Nogalavinone
KEGG compound C18631
Also called: Nogalamycinone

Properties
* Formula: C21H18O8
* Exact mass: 398.1002
* Mol weight: 398.36

Reactions
* Nogalaviketone + NADPH + H+ <=> Nogalavinone + NADP+ (R09329, EC 1.1.1.-)
* Nogalavinone <=> 1-OH-Nogalamycinone (R09330)

Pathways
* Biosynthesis of type II polyketide products (map01057)
* Metabolic pathways (map01100)
* Biosynthesis of secondary metabolites (map01110)

Modules
* Nogalavinone/aklavinone biosynthesis, deoxynogalonate/deoxyaklanonate => nogalavinone/aklavinone (M00781)

Classification
* Lipids > PK  Polyketides > PK13 Aromatic polyketides > PK1305 Anthracyclinones

Cross-references
* PubChem: 124489305
